Dbx1 (MGI:MGI:94867)
GO-CAM causal activity model. Organism: Mus musculus.

Annotated activities:
- Dbx1 acts causally upstream of or within ventral spinal cord interneuron specification (occurs in neural tube; results in specification of interneuron) [mutant phenotype: PMID 11239429]
- Dbx1 acts causally upstream of or within regulation of transcription by RNA polymerase II [sequence orthology: PMID 20081190]